anditomin biosynthetic gene cluster (FunBGCs FBGC00006)

Organism: Emericella variecolor NBRC 32302
Core enzymes: NR-PKS, TC (Pyr4), PT (UbiA)

Genes, in cluster order
- andA (BAP81855.1; 293 aa, -): 2OG-Fe(II)-dependent dioxygenase AndA
- andB (BAP81856.1; 236 aa, +): terpene cyclase AndB
- andC (BAP81857.1; 252 aa, +): short-chain dehydrogenase/reductase AndC
- andD (BAP81858.1; 327 aa, -): UbiA-like prenyltransferase AndD
- andE (BAP81859.1; 471 aa, -): FAD-dependent monooxygenase AndE
- andF (BAP81860.1; 285 aa, +): 2OG-Fe(II)-dependent dioxygenase AndF
- andG (BAP81861.1; 481 aa, -): acetyltransferase AndG
- andH (BAP81862.1; 337 aa, +): short-chain dehydrogenase/reductase AndH
- andI (BAP81863.1; 290 aa, +): short-chain dehydrogenase/reductase AndI
- andJ (BAP81864.1; 633 aa, -): FAD-dependent monooxygenase AndJ
- andK (BAP81865.1; 865 aa, +): cytochrome P450 monooxygenase/hydrolase AndK
- andL (BAP81866.1; 177 aa, -): hypothetical protein AndL
- andM (BAP81867.1; 2430 aa, +): polyketide synthase AndM

References: PMID 25216349, doi:10.1021/ja508127q